Reaction: H(+) (MNXM1) + porphobilinogen (MNXM554) + 2 H2O (WATER) = 2 5-aminolevulinate (MNXM405)
Mass and charge balanced.
Compounds:
- H(+) (MNXM1; mnx:PROTON), H, charge 1, SMILES [H+]
- porphobilinogen (MNXM554; chebi:58126), C10H13N2O4, charge -1, SMILES [NH3+]CC1=C(CC(=O)[O-])C(CCC(=O)[O-])=CN1
- H2O (WATER; mnx:WATER), H2O, charge 0, SMILES [H]O[H]
- 5-aminolevulinate (MNXM405; chebi:356416), C5H9NO3, charge 0, SMILES [NH3+]CC(=O)CCC(=O)[O-]

The same reaction in each source database:
- BiGG: H+ + 2 H2O H2O + Porphobilinogen = 2 5-Amino-4-oxopentanoate
- BiGG: 2 H2O H2O + Porphobilinogen = 2 5-Amino-4-oxopentanoate + H+
- KEGG: 2 5-Aminolevulinate <=> Porphobilinogen + 2 H2O
- MetaCyc: 2 5-aminolevulinate => H+ + 2 H2O + porphobilinogen
- Rhea: 2 5-aminolevulinate = porphobilinogen + 2 H2O + H(+)
- ModelSEED: 2 5-Aminolevulinate = 2 H2O + H+ + Porphobilinogen
- VMH: 2 5-Amino-4-oxopentanoate => 2 Water + h + Porphobilinogen

Names: Porphobilinogen synthase; 5-aminolevulinate hydro-lyase (adding 5-aminolevulinate and cyclizing; porphobilinogen-forming); 5-Aminolevulinate hydro-lyase(adding 5-aminolevulinate and; 5-aminolevulinate hydro-lyase (adding 5-aminolevulinate and cyclizing; 5-aminolevulinate hydro-lyase (adding 5-aminolevulinate and cyclizing); 5-aminolevulinate hydro-lyase (adding 5-aminolevulinate and cyclizing, porphobilinogen-forming); 5-levulinic acid dehydratase; R00036; aminolevulinate dehydratase; aminolevulinic dehydratase; cyclizing); delta-aminolevulinate dehydratase; delta-aminolevulinic acid dehydrase; delta-aminolevulinic acid dehydratase; delta-aminolevulinic dehydratase; porphobilinogen synthase; porphobilinogen-forming); porphobilinogensynthase; PORPHOBILSYNTH-RXN.d
EC numbers: 4.2.1.24 (porphobilinogen synthase)
Source identifiers: BiGG PPBNGS, BiGG PPBNGS_1, BiGG PPBNGS_h, KEGG R00036, MetaCyc PORPHOBILSYNTH-RXN, Rhea 24064, ModelSEED rxn00029, ModelSEED rxn28081, VMH PPBNGS
MetaNetX MNXR103095
